Pathway figure: Long non-coding RNA MIR4435-2HG: a key molecule in progression of cancer and non-cancerous disorders
Paper: Long non-coding RNA MIR4435-2HG: a key molecule in progression of cancer and non-cancerous disorders. Majid Ghasemian, et al. Cancer Cell Int. 2022;22:215. PMC9205143, F2
Text mining of the figure suggests these Homo sapiens genes: CDH2, CDH1, MIR4435-2HG, SOX4, NTRK3
Text mining of the figure suggests these Mus musculus genes: Cdh2, Cdh1, Sox4, Mir497, Om, Ntrk3

Caption: MIR4435-2HG exerts its oncogenic role via different mechanisms in the progression of GC. MIR4435-2HG acts as a molecular sponge for miR-497 and miR-138-5p; therefore, it enhances the expression of NTRK3 and SOX4 (respectively), which results in cell proliferation, migration, and invasion. Also, an elevated level of MIR4435-2HG activates the TGF-β/SMAD signaling pathway, promotes EMT and suppresses apoptosis
